Organism: Dendrobium crumenatum (Tropical pigeon orchid)

Sub-pathway: ethylene from S-adenosyl-L-methionine
Step 2 of 2: 1-aminocyclopropane-1-carboxylate oxidase, gene ACO, UniProt Q9ZQZ1, EC 1.14.17.4
  1-aminocyclopropane-1-carboxylate + L-ascorbate + O2 = ethene + L-dehydroascorbate + hydrogen cyanide + CO2 + 2 H2O [RHEA:23640]
  Cofactors: Fe cation

Pathway: ethylene biosynthesis via S-adenosyl-L-methionine (alkene biosynthesis) in Dendrobium crumenatum (Tropical pigeon orchid).
